Reaction: S-adenosyl-L-homocysteine + 5'-deoxyadenosine + geneticin + L-methionine + Acceptor = 2 S-adenosyl-L-methionine + a reduced two electron carrier + gentamicin X2
Not balanced or not checked.
Compounds:
- S-adenosyl-L-homocysteine (MNXM1102167; chebi:57856), C14H20N6O5S, charge 0, SMILES NC1=NC=NC2=C1N=CN2[C@@H]1O[C@H](CSCC[C@H]([NH3+])C(=O)[O-])[C@@H](O)[C@H]1O
- 5'-deoxyadenosine (MNXM1103313; chebi:17319), C10H13N5O3, charge 0, SMILES C[C@H]1O[C@@H](N2C=NC3=C2N=CN=C3N)[C@H](O)[C@@H]1O
- geneticin (MNXM738020; chebi:195256), C20H44N4O10, charge 4, SMILES C[NH2+][C@@H]1[C@@H](O)[C@@H](O[C@@H]2[C@@H](O)[C@H](O[C@H]3O[C@H](C(C)O)[C@@H](O)[C@H](O)[C@H]3[NH3+])[C@@H]([NH3+])C[C@H]2[NH3+])OC[C@]1(C)O
- L-methionine (MNXM738804; chebi:57844), C5H11NO2S, charge 0, SMILES CSCC[C@H]([NH3+])C(=O)[O-]
- Acceptor (MNXM8975; keggC:C00028)
- S-adenosyl-L-methionine (MNXM1363767; chebi:59789), C15H23N6O5S, charge 1, SMILES C[S+](CC[C@H]([NH3+])C(=O)[O-])C[C@H]1O[C@@H](N2C=NC3=C2N=CN=C3N)[C@H](O)[C@@H]1O
- a reduced two electron carrier (MNXM36; metacycM:Donor-H2), H4*, charge 0, SMILES [H][*]([H])([H])[H]
- gentamicin X2 (MNXM54877; chebi:195255), C19H42N4O10, charge 4, SMILES C[NH2+][C@@H]1[C@@H](O)[C@@H](O[C@@H]2[C@@H](O)[C@H](O[C@H]3O[C@H](CO)[C@@H](O)[C@H](O)[C@H]3[NH3+])[C@@H]([NH3+])C[C@H]2[NH3+])OC[C@]1(C)O

The same reaction in each source database:
- MetaCyc: 2 S-adenosyl-L-methionine + gentamicin X2 + a reduced two electron carrier => geneticin + 5'-deoxyadenosine + L-methionine + S-adenosyl-L-homocysteine + an oxidized electron carrier + 2 H+

Names: gentamycin X2 methyltransferase; gentamicin X2 methyltransferase
EC numbers: 2.1.1.390 (gentamicin X2 methyltransferase)
Source identifiers: MetaCyc RXN-13235
MetaNetX MNXR196715
